A compound

[Properties]
* Formula: C27H32O12
* Exact mass: 548.1894
* Mol weight: 548.5358

[Reactions]
* UDP-L-rhamnose + Flavanone 7-O-beta-D-glucoside <=> UDP + this compound (R07337, EC 2.4.1.236)

[Classification]
* Glycosides > O-glycosides > Flavonoid glycosides > Flavanones

This compound is Flavanone 7-O-[alpha-L-rhamnosyl-(1->2)-beta-D-glucoside].
KEGG compound C15579

[Comment]
* Generic compound in reaction hierarchy

[Cross-references]
* PubChem: 17396571
* ChEBI: 79985
* NIKKAJI: J2.795.022A
